One-Pot Assembly of 2‑Pyrones through Copper-Catalyzed Cyclization of Propargylamines with Malonates
One-Pot Assembly
of 2‑Pyrones through Copper-Catalyzed
Cyclization of Propargylamines with Malonates. Junwei Li, et al. Precis Chem. 2025 Oct 29;4(2). PMC12933493, F2

Mechanistic studies (A) and possible reaction pathway (B)
